4-deoxy-4-sulfo-D-erythrose (cpd47843) in ModelSEED biochemistry

formula C4H7O6S, charge -1, mass 183.156; SMILES O=C[C@H](O)[C@H](O)CS(=O)(=O)[O-]; InChIKey PJVQIWBXSIOYLU-IUYQGCFVSA-M

MetaCyc CPD-25446

Formed in:
- Glyceraldehyde3-phosphate + 6-deoxy-6-sulfo-D-fructose <=> D-Xylulose5-phosphate + 4-deoxy-4-sulfo-D-erythrose (rxn60376)
Consumed in:
- 4-deoxy-4-sulfo-D-erythrose <=> 4-deoxy-4-sulfo-D-erythrulose (rxn59417)